ADP-L-glycero-β-D-manno-heptose biosynthesis

Organism: Escherichia coli K-12 MG1655
Source: EcoCyc 27.1

Reaction steps:
1. D-sedoheptulose 7-phosphate => D-glycero-D-manno-heptose-7-phosphate (EC 5.3.1.28; RXN0-4301)
   enzyme: D-sedoheptulose 7-phosphate isomerase, encoded by gmhA (b0222); Km D-sedoheptulose 7-phosphate 900 µM; kcat D-sedoheptulose 7-phosphate 0.44 /s; evidence: experimental, PMID 8631969, 18056714
2. D-glycero-D-manno-heptose-7-phosphate + ATP => H+ + D-glycero-β-D-manno-heptose 1,7-bisphosphate + ADP (EC 2.7.1.167; RXN0-4341)
   enzyme: heptose 7-phosphate kinase, encoded by hldE (b3052); cofactors: Mn2+, Mg2+; activated by K+; Km D-glycero-D-manno-heptose-7-phosphate 0.6 µM, ATP 147 µM; kcat ATP 28.5667 /s; evidence: experimental, PMID 11751812, 19124251
3. D-glycero-β-D-manno-heptose 1,7-bisphosphate + H2O => D-glycero-β-D-manno-heptose 1-phosphate + phosphate (EC 3.1.3.82; RXN0-4361)
   enzyme: D-glycero-β-D-manno-heptose-1,7-bisphosphate 7-phosphatase, encoded by gmhB (b0200); cofactors: Mg2+; inhibited by L-histidinol-phosphate (noncompetitive); Km D-sedoheptulose-1,7-bisphosphate 610 µM, fructose 1,6-bisphosphate 1501 µM, D-glycero-α-D-manno-heptose 1,7-bisphosphate 67 µM, D-glycero-β-D-manno-heptose 1,7-bisphosphate 200 µM, D-glycero-β-D-manno-heptose 1,7-bisphosphate 5 µM; kcat D-glycero-β-D-manno-heptose 1,7-bisphosphate 36 /s, D-sedoheptulose-1,7-bisphosphate 0.51 /s, fructose 1,6-bisphosphate 0.039 /s, D-glycero-α-D-manno-heptose 1,7-bisphosphate 4.6 /s, D-glycero-β-D-manno-heptose 1,7-bisphosphate 35.7 /s; evidence: experimental, PMID 11751812, 16990279, 20050614, 20050615, 20050699. Note: The enzyme shows high substrate specificity and prefers the β anomer of the substrate [PMID 20050615].
4. H+ + D-glycero-β-D-manno-heptose 1-phosphate + ATP => ADP-D-glycero-β-D-manno-heptose + diphosphate (EC 2.7.7.70; RXN0-4342)
   enzyme: heptose 1-phosphate adenyltransferase, encoded by hldE (b3052); evidence: experimental, PMID 11751812
5. ADP-D-glycero-β-D-manno-heptose => ADP-L-glycero-β-D-manno-heptose (EC 5.1.3.20; 5.1.3.20-RXN)
   enzyme: ADP-L-glycero-D-mannoheptose 6-epimerase, encoded by rfaD (b3619); cofactors: NADP+; inhibited by ADP-α-D-glucose, ADP; Km ADP-D-glycero-β-D-manno-heptose 100 µM; evidence: experimental, PMID 6337148, 3882666, 7929099. Note: Studies of the catalytic mechanism support a direct C-6'' oxidation/reduction mechanism [PMID 15823050].

Genes (4): gmhA, hldE, gmhB, rfaD

Identifier: PWY0-1241
Pathway class: ADP-sugar Biosynthesis
Evidence: experimental
References: PMID 11751812, 16632256

Summary:
ADP-L-glycero-β-D-manno-heptose is a precursor for the inner core lipopolysaccharide (LPS) [PMID 11751812]. LPS is a component of the outer membrane of Gram-negative bacteria and consists of lipid A, a core oligosaccharide, and an O-specific polysaccharide (O antigen).

The heptose-1,7-bisphosphate (HBP) intermediate of this pathway is detected within the cytosol of mammalian host cells and induces innate and adaptive immune responses in vivo [PMID 26068852].

Reviews: [PMID 12101286, 12045108, 26068833]
